# PP2A-F47B8.3 phosphatase complex
Organism: Caenorhabditis elegans
Complex Portal accession: CPX-1375

Predicted serine/threonine phosphatase complex with phosphatase activity driven by let-92.

Properties: The complex consists of a common heterodimeric core enzyme, composed of catalytic subunit let-92 (serine/threonine protein phosphatase), and constant regulatory subunit paa-1, that associates with a variety of regulatory subunits which confer distinct properties to the holoenzyme. In this complex the core holoenzyme interacts with the regulatory subunit F47B8.3 (Q20519).

Gene Ontology: protein phosphatase type 2A complex (GO:0000159); phosphoprotein phosphatase activity (GO:0004721)

Components:
manganese(2+) (CHEBI:29035)
let-92 (Serine/threonine-protein phosphatase 2A catalytic subunit, UniProt G5EGK8)
paa-1 (Probable serine/threonine-protein phosphatase PP2A regulatory subunit, UniProt Q09543)
F47B8.3 (UniProt Q20519)

EC: 3.1.3.16
Evidence: biological system reconstruction evidence based on inference from background scientific knowledge used in manual assertion (ECO:0005547)
References: PMID 23336080